FAD biosynthesis in Methanocella arvoryzae (strain DSM 22066 / NBRC 105507 / MRE50)

Class: Cofactor biosynthesis

Sub-pathway: FAD from FMN
Step 1 of 1: FAD synthase, gene ribL (UNCMA_30770), UniProt Q0W933, EC 2.7.7.2
  FMN + ATP + H(+) = FAD + diphosphate [RHEA:17237]
  Cofactors: a divalent metal cation
  Evidence for the pathway: by sequence model
